# Atrazine
KEGG compound C06551

Properties
Formula: C8H14ClN5
Exact mass: 215.0938
Mol weight: 215.68

Reactions
Atrazine + H2O <=> Hydroxyatrazine + Hydrochloric acid (R05558, EC 3.8.1.8)
2 Atrazine + Oxygen <=> 2 Deisopropylatrazine + 2 Acetone (R05564, EC 1.14.15.-)
2 Atrazine + Oxygen <=> 2 Deethylatrazine + 2 Acetaldehyde (R05565, EC 1.14.15.-)

Pathways
Atrazine degradation (map00791)
Metabolic pathways (map01100)
Microbial metabolism in diverse environments (map01120)

Classification
Endocrine disrupting compounds > Pesticides and herbicides > Triazine herbicides
Pesticides > Pesticides > Herbicides > Triazine herbicides

Cross-references
CAS: 1912-24-9
PubChem: 8780
PDB-CCD: ATZ[PDBj]
NIKKAJI: J3.685D
